NPFFR2 (Homo sapiens): relations recorded in Comparative Toxicogenomics Database
Pathway Commons computed the links between genes from records about chemicals. Many just mean that two genes share a chemical or a treatment in the cited papers.

NPFFR2 has its expression controlled by NOG [PMID 27188386].
NPFFR2 is affected by 2-methylcholine [PMID 21179406]; 4,4'-sulfonyldiphenol [PMID 33476716]; CGP 52608 [PMID 28238834]; N(alpha)-methyl-L-tryptophan [PMID 31054353]; aflatoxin B1 [PMID 27153756]; all-trans-retinoic acid [PMID 21934132]; arsenite(3-) [PMID 23974009]; belinostat [PMID 26272509, 27188386]; benzo[a]pyrene [PMID 27901495, 30157460]; bisphenol A [PMID 31601247]; carbamazepine [PMID 25979313]; deoxynivalenol [PMID 23792671]; dorsomorphin [PMID 27188386]; entinostat [PMID 26272509, 27188386]; panobinostat [PMID 26272509, 27188386]; phenylmercury acetate [PMID 26272509, 27188386]; quercitrin [PMID 25193878]; silicon dioxide [PMID 23806026]; sodium arsenite [PMID 25879800]; trichostatin A [PMID 24935251]; valproic acid [PMID 23179753, 24383497, 24935251, 25979313, 26272509, 27188386 and 1 more]; zoledronic acid [PMID 24714768].
NPFFR2 is in a complex with RORA.